RNF10 (ring finger protein 10)
Signalling relations curated in SPIKE. Organism: Homo sapiens.

Interacts with: EEF1A1 (IP) [PMID 16169070]; UBE2V1 (Y2H) [PMID 19549727]; UBE2E1 (Y2H) [PMID 19549727]; UBE2D3 (Y2H) [PMID 19549727]; UBE2D2 (Y2H) [PMID 19549727]; UBE2D1 (Y2H) [PMID 19549727]; UBE2I (Y2H) [PMID 19549727]; COL4A5 (IP) [PMID 16169070]; LRIF1 (Y2H) [PMID 16169070]; UBE2O (Y2H) [PMID 19549727]; RIF1 (Y2H) [PMID 17145710]; SETDB1 (IP) [PMID 16169070]; CCR5 (Y2H) [PMID 17145710]; TLE1 (IP) [PMID 16169070]; UBE2L6 (Y2H) [PMID 19549727]; GRB2 (Y2H) [PMID 18624398]; CCDC90B (Y2H) [PMID 16169070]; UBE2D4 (Y2H) [PMID 19549727]; UBE2E3 (Y2H) [PMID 19549727]; UTP14A (IP) [PMID 16169070]